Protein: NHEJ1 (non-homologous end joining factor 1)
Species: Homo sapiens
Database: PhosphoSitePlus regulatory sites
Protein type: DNA repair, damage
UniProt: Q9H9Q4

Modified sites with a known effect (1):
- T181 phosphorylation: LIRDRLKtEPFEENS | function: protein degradation; molecular association, regulation; ubiquitination; intracellular localization | protein binding: 14-3-3 beta (induced); XRCC4 (disrupted) | note: interaction with 14-3-3-beta, for cytoplasmic retention of XLF, phosphorylation impairs NHEJ and V(D)J recombination | PMID 25661488
